RHEA:44440: a 1-acylglycerol + a 1,3-diacylglycerol = a triacylglycerol + glycerol

Left side:
- a 1-acylglycerol [1-monoglyceride]: CHEBI:35759; formula C4H7O4R, charge 0; SMILES *C(=O)OCC(O)CO
- a 1,3-diacylglycerol [1,3-diglyceride]: CHEBI:47777; formula C5H6O5R2, charge 0; SMILES [1*]C(=O)OCC(O)COC([2*])=O
Right side:
- a triacylglycerol [triglyceride]: CHEBI:17855; formula C6H5O6R3, charge 0; SMILES [1*]C(=O)OCC(COC([3*])=O)OC([2*])=O
- glycerol: CHEBI:17754; formula C3H8O3, charge 0; SMILES OCC(O)CO
Reaction SMILES (left to right): *C(=O)OCC(O)CO.[1*]C(=O)OCC(O)COC([2*])=O>>[1*]C(=O)OCC(COC([3*])=O)OC([2*])=O.OCC(O)CO
Status: approved, chemically balanced.
General form of 2 reaction(s):
- 1-(9Z-octadecenoyl)-glycerol + 1,3-di-(9Z-octadecenoyl)-glycerol = 1,2,3-tri-(9Z-octadecenoyl)-glycerol + glycerol (RHEA:38331)
- a 1,3-diacyl-sn-glycerol + a 1-acyl-sn-glycerol = a triacyl-sn-glycerol + glycerol (RHEA:39859)

Enzymes curated in Swiss-Prot (7 proteins, 4 organisms):
- Homo sapiens (Human): PNPLA4, Patatin-like phospholipase domain-containing protein 4 (P41247; physiological direction left-to-right; experimental; PMID:15364929); PNPLA2, Patatin-like phospholipase domain-containing protein 2 (Q96AD5; physiological direction left-to-right; experimental; PMID:15364929); PNPLA3, 1-acylglycerol-3-phosphate O-acyltransferase PNPLA3 (Q9NST1; experimental; PMID:15364929)
- Bos taurus (Bovine): PNPLA2, Patatin-like phospholipase domain-containing protein 2 (Q2KI18; physiological direction left-to-right; by similarity)
- Mus musculus (Mouse): Pnpla2, Patatin-like phospholipase domain-containing protein 2 (Q8BJ56; physiological direction left-to-right; by similarity); Pnpla3, 1-acylglycerol-3-phosphate O-acyltransferase Pnpla3 (Q91WW7; by similarity)
- Rattus norvegicus (Rat): Pnpla2, Patatin-like phospholipase domain-containing protein 2 (P0C548; physiological direction left-to-right; by similarity)

Literature: PMID:15364929
